Candidate Homo sapiens genes, from OCR of the figure and alias matching: MAPK1, MAPK3, MAPK11, MAPK12, MAPK13, MAPK14, MAPK8, MAPK9, MAPK10, EPHB2, SOAT1, STAT1, STAT2, STAT3, STAT4, STAT6, STAT5A, STAT5B, PPP4C, CRK, AIMP2, GRAP2, AHSA1, POLDIP2

Caption: Modulation of MAPK and STAT Pathways by Agarwood. Modulation of MAPK and STAT Pathways by Agarwood. External stimuli activate the Mitogen-Activated Protein Kinase (MAPK) family, including JNK, ERK, and p38, as well as the Signal Transducer and Activator of Transcription (STAT) pathway (STAT1/3), leading to their phosphorylation. These phosphorylation events are crucial for transmitting inflammatory signals. Agarwood active components, particularly sesquiterpenoids such as Agarperoxinol B, intervene at this upstream level by inhibiting the phosphorylation of JNK, ERK, p38, and STAT1/3. This upstream intervention blocks signal transmission, leading to a comprehensive reduction in inflammatory responses
Paper: Anti-Inflammatory Properties of Agarwood (Aquilaria Spp.): An Integrated Review of Phytochemistry, Molecular Mechanisms, and Therapeutic Applications. Miao-Miao Zhang, et al. Drug Des Devel Ther. 2026;20(NA). PMC13012538, F3
Pathway figure: MAPK and STAT Pathways by Agarwood
